Organism: Homo sapiens

Complexes listed under this subunit:
- IL5 x2, CSF2RB x2, [this subunit] [PDB; PDB:8tld]
- SDCBP x2, [this subunit] [PDB; PDB:1obx, PDB:1obz]
- IL5 x4, [this subunit] x2 [PDB; PDB:3va2, PDB:3qt2]
- IL5_receptor: CSF2RB, [this subunit] [CellChatDB, CellPhoneDB, Cellinker, Guide2Pharma, ICELLNET; PMID 1833065]

Subunit: IL5RA